Data on one enzyme class from the literature (BRENDA) (part 2 of 11)
Reaction: 5,10-methylenetetrahydrofolate + glycine + H2O = tetrahydrofolate + L-serine
Purification in Homo sapiens: recombinant enzyme [Kruschwitz 1995]; by ammonium sulfate precipitation and gel filtration, more than 95% pure [Fu 2005]; recombinant enzymes by tandem affinity purification, immunoprecipitation, heat treatment, [Anderson 2012]; recombinant enzyme 11.2fold from Escherichia coli strain BL21(DE3) to homogeneity by polyethyleneimine precipitation, anion exchange chromatography, and gel filtration [Pinthong 2014]; polyethyleneimine precipitation, Q-Sepharose column chromatography and Sephacyl S-200 gel filtration [Amornwatcharapong 2017]; His-Trap column chromatography and Superdex 75 gel filtration [Scaletti 2019]
Application in Homo sapiens: medicine (enzyme is a potential target for cancer chemotherapy) [Appaji Rao 2000, Ogawa 2000]; medicine (the cytosolic SHMT is a target enzyme for chemotherapy) [Agrawal 2003]; analysis (SHMT1 is a zinc-inducible gene, provides first mechanism for the regulation of folate-mediated one-carbon metabolism by zinc) [Perry 2005]; analysis (molecular dynamics simulations and interaction energy analysis for compounds designed as potential selective inhibitors of Plasmodium falciparum SHMT based on the conformational and dynamics differences observed between the residues Asp146 and Glu137 in the active sites of human SHMT and Plasmodium falciparum SHMT, respectively) [Franca 2006]; drug development (the human enzyme is a potential target for cancer treatment) [Pinthong 2014]; drug development (the enzyme might be a a key target for the development of chemotherapic agents) [di Salvo 2013]; medicine (isozyme SHMT2 is a possible target for anticancer therapies) [Yin 2015]
Reaction and mechanism in Escherichia coli: 5,10-methylenetetrahydrofolate + glycine + H2O = tetrahydrofolate + L-serine (mechanism) [Schirch 1985, Stover 1991, Contestabile 2001, Ogawa 2000]; 5,10-methylenetetrahydrofolate + glycine + H2O = tetrahydrofolate + L-serine (enzyme exhibits threonine aldolase activity (EC 4.1.2.5), but the two enzymes are distinct) [Ogawa 2000]; 5,10-methylenetetrahydrofolate + glycine + H2O = tetrahydrofolate + L-serine (general mechanism of pyridoxal 5'-phosphate-catalyzed aldolic cleavage, racemisation, and transamination reactions, and catalytic mechanism of the transaldimination reaction involving Tyr55, His228, and Arg235, overview. Tyr55 is contributed by the symmetry-related monomer, with respect to the pyridoxal 5'-phosphate-binding subunit, and functions as the general acid-base catalyst in this proton transfer) [Florio 2011]
Natural substrates and products in Escherichia coli: L-serine + tetrahydrofolate -> glycine + 5,10-methylenetetrahydrofolate + H2O (major pathway for production of C1-units of 5,10-methylenetetrahydrofolate) [Schirch 1985, Ogawa 2000]; L-serine + tetrahydrofolate -> glycine + 5,10-methylenetetrahydrofolate + H2O (enzyme plays a pivotal role in channelling metabolites between amino acid and nucleotide metabolism) [Appaji Rao 2000]; L-serine + tetrahydrofolate -> glycine + 5,10-methylenetetrahydrofolate + H2O (catalyzes interconversion of serine and glycine) [Liu 1998]; L-serine + tetrahydropteroylglutamate <=> glycine + 5,10-methylene-tetrahydropteroylglutamate + H2O [Florio 2011]; SHMT also catalyzes the hydrolysis of 5,10-methenyl-tetrahydropteroylglutamate to 5-formyl-tetrahydropteroylglutamate [Florio 2011]; 5,10-methylenetetrahydrofolate + glycine + H2O <=> tetrahydrofolate + L-serine [Angelaccio 2014a, Milano 2015]; tetrahydrofolate + L-serine <=> 5,10-methylenetetrahydrofolate + glycine + H2O [Angelaccio 2014a]
Substrates and products in Escherichia coli: L-serine + tetrahydrofolate <=> glycine + 5,10-methylenetetrahydrofolate + H2O [Schirch 1985, Contestabile 2001, Appaji Rao 2000]; enzyme transaminates D-alanine to pyruvate and pyridoxamine phosphate [Schirch 1985, Contestabile 2001, Appaji Rao 2000, Ogawa 2000]; L-serine + tetrahydrofolate -> glycine + 5,10-methylenetetrahydrofolate + H2O [Stover 1991, Liu 1998, Ogawa 2000, Florio 2009a, Florio 2009b]; enzyme catalyzes the pyridoxal 5'-phosphate dependent reversible cleavage of 3-hydroxy-alpha-amino acids [Contestabile 2001]; enzyme catalyses the racemization of D- and L-alanine [Contestabile 2001]; alpha-methylserine + tetrahydrofolate -> D-alanine + 5,10-methylenetetrahydrofolate [Appaji Rao 2000, Ogawa 2000]; review and comparison of enzyme activity, threonine aldolase and allothreonine aldolase activity from various sources [Ogawa 2000]; tetrahydrofolate + L-Ser -> ? + glycine + H2O [Fu 2003b]; L-Ser + tetrahydrofolate <=> Gly + 5,10-methylenetetrahydrofolate [Agrawal 2003]; 3-phenylserine is used as a substrate [Makart Stefa 2007]; SHMT activity with beta-phenylserine as substrate is about 1.48fold and 1.25fold higher than that with beta-(methylsulfonylphenyl) serine and beta-(nitrophenyl) serine as substrate, respectively. Besides SHMT activity, the enzyme also shows L-allo-threonine aldolase activity, EC 4.1.2.48 [Zhao 2011]; broad substrate and reaction specificity, overview [Florio 2011]
Cofactors in Escherichia coli: pyridoxal 5'-phosphate [Schirch 1985, Stover 1991, Ogawa 2000, Agrawal 2003, Florio 2009a, Florio 2009b]; tetrahydrofolate (requirement with L-serine or L-2-methylserine as substrate) [Schirch 1985]; tetrahydrofolate derivatives (requirement, if L-serine is substrate) [Schirch 1985]; pyridoxal 5'-phosphate (one mol/subunit bound to the epsilon-amino group of lysine) [Appaji Rao 2000]; pyridoxal 5'-phosphate (important role in maintaining the structural integrity of the enzyme by preventing the dissociation of the enzyme into subunits, in addition to its function in catalysis) [Appaji Rao 2000]; pyridoxal 5'-phosphate (dependent on) [Zhao 2011, Angelaccio 2014a, Milano 2015]; pyridoxal 5'-phosphate (dependent on, stabilizes the dimeric form of the enzyme) [Florio 2011]; 5,10-methylenetetrahydrofolate [Angelaccio 2014a, Milano 2015]; tetrahydrofolate [Angelaccio 2014a, Milano 2015]
Activators (+) in Escherichia coli: L-serine (stabilizes the dimeric form of the enzyme) [Florio 2011]
Inhibitors (-) in Escherichia coli: 5,5-dithiobis(2-nitrobenzoic acid) [Schirch 1985]; D-alanine (inactivates enzyme by converting the enzyme bound pyridoxal 5'-phosphate to pyridoxamine phosphate in a transamination reaction) [Schirch 1985, Contestabile 2001]; methyl methanethiosulfonate [Schirch 1985]; not: iodoacetate [Schirch 1985]; 5-formyltetrahydrofolate monoglutamate [Stover 1991]; 5-methyltetrahydrofolate monoglutamate [Stover 1991]; 5-Methyltetrahydrofolate triglutamate [Stover 1991]; 4-chloro-L-threonine [Appaji Rao 2000, Ogawa 2000]; beta-trifluoroallothreonine [Appaji Rao 2000]; beta-trifluorothreonine [Appaji Rao 2000]; substituted hydroxylamine derivates [Appaji Rao 2000]; sulfonyl fluoride triazine derivates [Appaji Rao 2000]; Thiosemicarbazide [Appaji Rao 2000]; Urea (in 1 M urea, almost all the cofactor is bound to the enzyme as internal aldimine, indicating that the loss of activity does not result from the denaturation of the active site, these observations suggest that urea might act as an enzyme inhibitor) [Florio 2009b]; formaldehyde (inactivation) [Angelaccio 2014a]
KM in Escherichia coli: 0.08 mM for tetrahydrofolate [Schirch 1985]; 0.15-0.9 mM for L-serine [Schirch 1985]; 0.015 mM for tetrahydrofolate (wild-type enzyme) [Fu 2003b]; 0.017 mM for tetrahydrofolate (mutant enzyme P218G) [Fu 2003b]; 0.017 mM for tetrahydrofolate (mutant enzyme P264A) [Fu 2003b]; 0.019 mM for tetrahydrofolate (mutant enzyme P218A) [Fu 2003b]; 0.02 mM for tetrahydrofolate (mutant enzyme P214A) [Fu 2003b]; 0.02 mM for tetrahydrofolate (mutant enzyme P214G) [Fu 2003b]; 0.02 mM for tetrahydrofolate (mutant enzyme P216A) [Fu 2003b]; 0.085 mM for tetrahydrofolate (mutant enzyme P216G) [Fu 2003b]; 0.13 mM for L-Ser (mutant enzyme P218A) [Fu 2003b]; 0.13 mM for L-Ser (mutant enzyme P218G) [Fu 2003b]; 0.14 mM for L-Ser (mutant enzyme P214A) [Fu 2003b]; 0.24 mM for L-Ser (mutant enzyme P214G) [Fu 2003b]; 0.25 mM for L-Ser (mutant enzyme P216A) [Fu 2003b]; 0.3 mM for L-Ser (wild-type enzyme) [Fu 2003b]; 0.33 mM for L-Ser (mutant enzyme P264A) [Fu 2003b]; 0.58 mM for L-Ser (mutant enzyme P216G) [Fu 2003b]; 1.33 mM for L-Ser (mutant enzyme P264G) [Fu 2003b]; 8 mM for L-Ser (mutant enzyme P258A) [Fu 2003b]; 0.00435 mM for tetrahydrofolate (apparent value, mutant enzyme L276A, at 20°C in 50 mM Na-HEPES (pH 7.2), containing 0.2 mM dithiothreitol and 0.1 mM EDTA) [Florio 2009a]; 0.00703 mM for tetrahydrofolate (apparent value, wild type enzyme, at 20°C in 50 mM Na-HEPES (pH 7.2), containing 0.2 mM dithiothreitol and 0.1 mM EDTA) [Florio 2009a]; 0.00716 mM for tetrahydrofolate (apparent value, mutant enzyme L85A, at 20°C in 50 mM Na-HEPES (pH 7.2), containing 0.2 mM dithiothreitol and 0.1 mM EDTA) [Florio 2009a]; 0.0112 mM for tetrahydrofolate (apparent value, mutant enzyme L85A/L276A, at 20°C in 50 mM Na-HEPES (pH 7.2), containing 0.2 mM dithiothreitol and 0.1 mM EDTA) [Florio 2009a]; 0.14 mM for L-serine (apparent value, wild type enzyme, at 20°C in 50 mM Na-HEPES (pH 7.2), containing 0.2 mM dithiothreitol and 0.1 mM EDTA) [Florio 2009a]; 0.15 mM for L-serine (apparent value, mutant enzyme L85A, at 20°C in 50 mM Na-HEPES (pH 7.2), containing 0.2 mM dithiothreitol and 0.1 mM EDTA) [Florio 2009a]; 0.2 mM for L-serine (apparent value, mutant enzyme L276A, at 20°C in 50 mM Na-HEPES (pH 7.2), containing 0.2 mM dithiothreitol and 0.1 mM EDTA) [Florio 2009a]; 0.2 mM for L-serine (apparent value, mutant enzyme L85A/L276A, at 20°C in 50 mM Na-HEPES (pH 7.2), containing 0.2 mM dithiothreitol and 0.1 mM EDTA) [Florio 2009a]; 0.3 mM for L-serine (wild-type enzyme, pH and temperature not specified in the publication) [Florio 2011]
KM in Escherichia coli: steady-state kinetics [Angelaccio 2014a]; 0.3 mM for L-serine (pH 7.2, 20°C) [Angelaccio 2014a]
kcat in Escherichia coli: 10.7 s-1 for L-serine [Schirch 1985]; 0.12 s-1 for tetrahydrofolate (mutant enzyme P264G) [Fu 2003b]; 0.12 s-1 for L-Ser (mutant enzyme P264G) [Fu 2003b]; 0.6 s-1 for tetrahydrofolate (mutant enzyme P216G) [Fu 2003b]; 0.6 s-1 for L-Ser (mutant enzyme P216G) [Fu 2003b]; 1.6 s-1 for tetrahydrofolate (mutant enzyme P264A) [Fu 2003b]; 1.6 s-1 for L-Ser (mutant enzyme P264A) [Fu 2003b]; 3.3 s-1 for tetrahydrofolate (mutant enzyme P214A) [Fu 2003b]; 3.3 s-1 for L-Ser (mutant enzyme P214A) [Fu 2003b]; 3.3 s-1 for tetrahydrofolate (mutant enzyme P214G) [Fu 2003b]; 3.3 s-1 for L-Ser (mutant enzyme P214G) [Fu 2003b]; 3.3 s-1 for tetrahydrofolate (mutant enzyme P216A) [Fu 2003b]; 3.3 s-1 for L-Ser (mutant enzyme P216A) [Fu 2003b]; 3.3 s-1 for tetrahydrofolate (mutant enzyme P218G) [Fu 2003b]; 3.3 s-1 for L-Ser (mutant enzyme P218G) [Fu 2003b]; 4.5 s-1 for tetrahydrofolate (mutant enzyme P218A) [Fu 2003b]; 4.5 s-1 for L-Ser (mutant enzyme P218A) [Fu 2003b]; 5 s-1 for tetrahydrofolate (wild-type enzyme) [Fu 2003b]; 5 s-1 for L-Ser (wild-type enzyme) [Fu 2003b]; 6.7 s-1 for L-serine (mutant enzyme L276A, at 20°C in 50 mM Na-HEPES (pH 7.2), containing 0.2 mM dithiothreitol and 0.1 mM EDTA) [Florio 2009a]; 6.7 s-1 for L-serine (mutant enzyme L85A/L276A, at 20°C in 50 mM Na-HEPES (pH 7.2), containing 0.2 mM dithiothreitol and 0.1 mM EDTA) [Florio 2009a]; 10.8 s-1 for L-serine (mutant enzyme L85A, at 20°C in 50 mM Na-HEPES (pH 7.2), containing 0.2 mM dithiothreitol and 0.1 mM EDTA) [Florio 2009a]; 11.4 s-1 for L-serine (wild type enzyme, at 20°C in 50 mM Na-HEPES (pH 7.2), containing 0.2 mM dithiothreitol and 0.1 mM EDTA) [Florio 2009a]; 640 s-1 for L-serine (wild-type enzyme, pH and temperature not specified in the publication) [Florio 2011]; 13.17 s-1 for L-serine (pH 7.2, 20°C) [Angelaccio 2014a]
kcat/KM in Escherichia coli: 35.5 mM-1 s-1 for L-serine (wild-type enzyme, pH and temperature not specified in the publication) [Florio 2011]; 43.88 mM-1 s-1 for L-serine (pH 7.2, 20°C) [Angelaccio 2014a]
Specific activity in Escherichia coli: 13.6 µmol/min/mg [Schirch 1985]; review [Ogawa 2000]; maximal activity of 6.3 U/mg total protein is reached [Makart Stefa 2007]
Function in Escherichia coli: evolution (serine hydroxymethyltransferase is a ubiquitous representative of the family of fold type I pyridoxal 5'-phosphate-dependent enzymes, structural determinants, overview) [Florio 2011]; metabolism (the reaction catalyzed by this enzyme, the reversible transfer of the Cbeta of serine to tetrahydropteroylglutamate, represents a link between amino acid and folates metabolism and operates as a major source of one-carbon units for several essential biosynthetic processes) [Florio 2011]; physiological function (the reaction catalyzed by this enzyme, the reversible transfer of the Cbeta of serine to tetrahydropteroylglutamate, represents a link between amino acid and folates metabolism and operates as a major source of one-carbon units for several essential biosynthetic processes, e.g. as a primary source of the one carbon units required for the synthesis of thymidylate, purines, and methionine. SHMT also catalyzes the hydrolysis of 5,10-methenyl-tetrahydropteroylglutamate to 5-formyl-tetrahydropteroylglutamate,which serves as a storage formof reduced folates and onecarbon groups in cells in a dormant stage) [Florio 2011]; evolution (SHMT is a ubiquitous enzyme and its sequence and structure were conserved during divergent evolution. SHMT belongs to the fold type-I superfamily of PLP-dependent enzymes, a very complex group of proteins arising from an intricate evolutionary process) [Milano 2015]; analysis of buried water clusters in the inner region of the SHMT dimers using the enzyme crystal structure, PDB 1DFO, molecular dynamics, overview [Milano 2015]; physiological function (SHMTs are an important group of pyridoxal-5'-phosphate-dependent enzymes that catalyze the reversible conversion of L-serine and tetrahydropteroylglutamate to glycine and 5,10-methylenetetrahydropteroylglutamate. The enzyme plays a central role in one-carbon unit metabolism. SHMT also catalyzes the 5,10-methylenetetrahydropteroylglutamate-independent cleavage of many 3-hydroxyamino acids and the decarboxylation of aminomalonate, at rates similar to that of H4PteGlu-dependent serine cleavage) [Milano 2015]
Localisation in Escherichia coli: cytoplasm [Stover 1991, Appaji Rao 2000]; mitochondrion [Appaji Rao 2000]
Post-translational modification in Escherichia coli: side-chain modification (in addition to the lysine residue involved in Schiff base formation with the PLP, other residues like arginine, histidine, cysteine and tryptophan essential for catalysis, review) [Appaji Rao 2000]
Variants in Escherichia coli: P214A (the turnover-number is 1.5fold lower than the wild-type value, the Km-value for Ser is 2.1fold lower than the wild-type value, The Km-value for tetrahydropteroylglutamate is 1.3fold higher than the wild-type value, Tm-value in absence of Ser is 3.5°C lower than the wild-type Tm-value. The Tm-value in presence of Ser is 4°C higher than the wild-type value) [Fu 2003b]; P214G (the turnover-number is 1.5fold lower than the wild-type value, the Km-value for Ser is 1.3fold lower than the wild-type value, The Km-value for tetrahydropteroylglutamate is 1.3fold higher than the wild-type value) [Fu 2003b]; P216A (the turnover-number is 1.5fold lower than the wild-type value, the Km-value for Ser is 1.2fold lower than the wild-type value. The Km-value for tetrahydropteroylglutamate is 1.3fold higher than the wild-type value, Tm-value in absence of Ser is 3.5°C higher than the wild-type Tm-value, The Tm-value in presence of Ser is 0.5°C higher than the wild-type value) [Fu 2003b]; P216G (the turnover-number is 8.3fold lower than the wild-type value, the Km-value for Ser is 1.9fold higher than the wild-type value. The Km-value for tetrahydropteroylglutamate is 5.7fold higher than the wild-type value) [Fu 2003b]; P218A (the turnover-number is 1.1fold lower than the wild-type value, the Km-value for Ser is 2.3fold lower than the wild-type value. The Km-value for tetrahydropteroylglutamate is 1.3fold higher than the wild-type value, double thermal transition that is considerably lower than wild-type enzyme, no increase in thermal stability upon binding serine) [Fu 2003b]; P218G (the turnover-number is 1.5fold lower than the wild-type value, the Km-value for Ser is 2.3fold lower than the wild-type value. The Km-value for tetrahydropteroylglutamate is 1.1fold higher than the wild-type value) [Fu 2003b]; P258A (the turnover-number is below 0.5 per min, the KM-value for Ser is 26.7fold higher than the wild-type value) [Fu 2003b]; P258G (inactive mutant enzyme) [Fu 2003b]; P264A (the turnover-number is 3fold lower than the wild-type value, the Km-value for Ser is 1.1fold higher than the wild-type value, The Km-value for tetrahydropteroylglutamate is 1.1fold higher than the wild-type value, Tm-value in absence of Ser is 9°C lower than the wild-type Tm-value. The Tm-value in presence of Ser is 11.5°C lower than the wild-type value) [Fu 2003b]; P264G (the turnover-number is 42.9fold lower than the wild-type value, the Km-value for Ser is 4.4fold higher than the wild-type value) [Fu 2003b]
Variants in Escherichia coli: mutant strain 1D19 from first round of DNA-shuffling, shows a 1.7fold increase in SHMT activity, mutant strain 2G31 from the second round of shuffling shows a 2.8fold increase in SHMT activity, mutant strain 3E7 from third round of shuffling, approximately 8fold increased enzyme activity and 41fold increased enzyme productivity as compared with its wild-type parent [Zuo 2007]; L276A (the mutant is in the monomeric state and shows reduced activity) [Florio 2009a]; L85A (the apo-L85A mutant enzyme is approximately 75% dimeric and shows reduced activity) [Florio 2009a]; L85A/L276A (the mutant is in the monomeric state and shows reduced activity) [Florio 2009a]; L276A (the mutation has the effect of lowering the cooperativity of urea denaturation process) [Florio 2009b]; L785A/L276A (the mutation has the effect of lowering the cooperativity of urea denaturation process) [Florio 2009b]; L85A (the mutation affect the quaternary structure stability of SHMT) [Florio 2009b]; immobilization of cells using 3% alginate (w/v), 5 g cells (wet), and 2% (w/v) CaCl2 solution [Zhao 2011]; L276A (site-directed mutagenesis, mutation in the third hydrophobic cluster. The decrease of hydrophobic contact area in the mutant causes a shift of the equilibrium between dimeric and monomeric forms in favor of the latter, pyridoxal 5'-phosphate binding stabilizes the dimeric form of the mutant) [Florio 2011]; L85A (site-directed mutagenesis, mutation in the third hydrophobic cluster. The decrease of hydrophobic contact area in the mutant causes a shift of the equilibrium between dimeric and monomeric forms in favor of the latter, pyridoxal 5'-phosphate binding stabilizes the dimeric form of the mutant) [Florio 2011]; L85A/L276A (site-directed mutagenesis, mutation in the third hydrophobic cluster. The decrease of hydrophobic contact area in the mutant causes a shift of the equilibrium between dimeric and monomeric forms in favor of the latter, pyridoxal 5'-phosphate binding stabilizes the dimeric form of the mutant) [Florio 2011]
Subunits in Escherichia coli: dimer (2 * 46000, SDS-PAGE) [Schirch 1985]; dimer (2 * 47000, calculated from DNA-sequence) [Schirch 1985]; dimer [Appaji Rao 2000]; homotetramer (actually a dimer of dimers) [Appaji Rao 2000]; homotetramer (review) [Ogawa 2000]; x * 45000, SDS-PAGE [Zuo 2007]; dimer (in the 0.0025-0.025 mM subunit concentration range, the wild type SHMT is a dimer, either in the presence or absence of cofactor. The apo-L85A mutant enzyme is approximately 75% dimeric) [Florio 2009a]; monomer (the apo-L276A and the apo-L85A mutants are in the monomeric state) [Florio 2009a]; dimer (wild-type eSHMT is a dimer in both apo- and holo-enzyme forms) [Florio 2011]; the folding mechanism of SHMT is divided in two phases and terminates with pyridoxal 5'-phosphate binding. In the first one, the large and small domains rapidly assume their native state, forming a folding intermediate that is not able to bind pyridoxal 5'-phosphate. In the second, slower phase, the enzyme folds into the native structure, acquiring the capability to bind the cofactor. Importance of the third hydrophobic cluster, highly conserved in type I fold enzyme, as key structural determinant of the assembly of eSHMT active site and overall native fold. This cluster plays a fundamental role in the transition from the first to the second phase of SHMT folding process [Florio 2011]; dimer (analysis of buried water clusters in the inner region of the SHMT dimers using the enzyme crystal structure, molecular dynamics, overview) [Milano 2015]
Molecular weight in Escherichia coli: 46000 Da (2 * 46000, SDS-PAGE) [Schirch 1985]; 47000 Da (2 * 47000, calculated from DNA-sequence) [Schirch 1985]; 96000 Da (sedimentation equilibrium centrifugation, amino acid composition) [Schirch 1985]; 100000-115000 Da (HPLC gel filtration) [Schirch 1985]; review [Ogawa 2000]; 45000 Da (x * 45000, SDS-PAGE) [Zuo 2007]; 91000 Da (wild type SHMT exists as a dimer in both apo- and holo-forms, ultracentrifugation) [Florio 2009a]; 91000 Da (SDS-PAGE) [Florio 2009b]
pH optimum in Escherichia coli: 7.8 (mutant 3E7) [Zuo 2007]; 8 (wild-type) [Zuo 2007]; 7.5 [Zhao 2011]; 7.2 (assay at) [Angelaccio 2014a]
pH range in Escherichia coli: 4-10 (activity range) [Zhao 2011]
Temperature optimum in Escherichia coli: 45 °C [Zhao 2011]; 20 °C (assay at) [Angelaccio 2014a]
pH stability in Escherichia coli: 6-8.5 (stable) [Schirch 1985]
Thermal stability in Escherichia coli: thermal denaturation is irreversible [Fu 2003b]; 67 °C (Tm-value for wild-type enzyme in absence of Ser) [Fu 2003b]; 73 °C (Tm-value for wild-type enzyme in presence of Ser) [Fu 2003b]; 60 °C (for 10 min, the native enzyme conserves about 40% of its activity, while the mutant 3E7 retains about 56% of its activity) [Zuo 2007]
Cloning in Escherichia coli: Escherichia coli glyA gene [Schirch 1985]; Escherichia coli DH5alpha-PUC19 and Escherichia coli BL21 (DE3) used as host-vector system [Zuo 2007]; using the AlkS/PalkB-expression system Escherichia colis serine hydroxymethyltransferase gene glyA is overexpressed in Escherichia coli. It is shown that the system is already fully turned on at inducer concentrations as low as 0.005% (v/v). The optimum induction procedure for production of serine hydroxymethyltransferase is elaborated. Volumetric and specific productivity are found to increase with specific growth rate in glucose-limited fed-batch cultures. Acetate excretion as a result of recombinant protein production can be avoided in an optimized fermentation protocol by switching earlier to a linear feed. A final cell dry weight (CDW) concentration of 52 g/l is reached producing recombinant GlyA with a maximum specific activity of 6.3 U/mg total protein [Makart Stefa 2007]; expressed in Escherichia coli strain GS1993 recA- [Florio 2009a]; expression in Escherichia coli strain BL21 (DE3) [Zhao 2011]
Purification in Escherichia coli: gel filtration [Zuo 2007]; DEAE-Sepharose column chromatography and Phenyl-Sepharose column chromatography [Florio 2009b]
Renaturation in Escherichia coli: denatured SHMT samples (0.023 mM in 8 M urea at 20°C) are able to recover after 4 h when kept with 8 M urea in 50 mM Na-HEPES, pH 7.2, containing 0.2 mM dithiothreitol and 0.1 mM EDTA for 15 h at 20°C [Florio 2009b]
Application in Escherichia coli: medicine (enzyme is a potential target for cancer chemotherapy) [Appaji Rao 2000, Ogawa 2000]; medicine (enzyme is a target for antibiotics) [Agrawal 2003]; biotechnology (the AlkS/PalkB-expression system is shown as an efficient tool for the production of recombinant serine hydroxymethyltransferase in Escherichia coli fed-batch fermentations) [Makart Stefa 2007]; synthesis (improved method for preparation of optically pure beta-hydroxy-alpha-amino acids, catalyzed by serine hydroxymethyl transferase with threonine aldolase activity. Usage of substrates beta-phenylserine, beta-(nitrophenyl) serine and beta-(methylsulfonylphenyl) serine with immobilized recombinant enzyme for SHMT activity, optimal at pH 7.5 and 45°C. The immobilized cells are continuously used 10 times, yielding an average conversion rate of 60.4%) [Zhao 2011]; drug development (the enzyme represents a potential target for chemotherapeutics) [Milano 2015]

Enzyme: EC 2.1.2.1: glycine hydroxymethyltransferase.
Names used in Homo sapiens: SHMT [Lewis 2005, Fu 2005, Franca 2006, Siglioccolo 2010, Anderson 2012, Pinthong 2014, Yin 2015, Amornwatcharapong 2017]; hSHMT [Agrawal 2003]; serine hydroxymethyltransferase [Fu 2005, Perry 2005, Franca 2006, Siglioccolo 2010, Anderson 2012, Pinthong 2014, Yin 2015, Amornwatcharapong 2017, Tramonti 2018, Paiardini 2016, Paiardini 2015, Giardina 2015, Giardina 2018, Scaletti 2019]; SHMT1 [Perry 2005, Fox 2009a, Fox 2009b, Anderson 2012, Paiardini 2015, Giardina 2018]; serine hydroxymethyltransferase 2 [Choi 2008]; SHMT2 [Choi 2008, di Salvo 2013, Kim 2015, Scaletti 2019]; serine hydroxymethyltransferase 1 [Fox 2009a, Fox 2009b, Anderson 2012]; serine hydroxymethyltransferase 2alpha [Anderson 2012]; SHMT2alpha [Anderson 2012, Giardina 2018]; mitochondrial serine hydroxymethyltransferase [di Salvo 2013, Kim 2015]; SHMT1 (isoform) [Tramonti 2018, Paiardini 2016, Giardina 2015]; SHMT2 (isoform) [Tramonti 2018, Paiardini 2016, Giardina 2015]
Protein in Escherichia coli: studied in [Schirch 1985, Stover 1991, Appaji Rao 2000, Liu 1998, Ogawa 2000, Fu 2003b, Agrawal 2003, Zuo 2007, Makart Stefa 2007, Siglioccolo 2010, Zhao 2011, Florio 2011]; glyA (P0A825) [Contestabile 2001, Florio 2009a, Florio 2009b]; glyA (P0A825) (gene glyA) [Angelaccio 2014a, Milano 2015]
Names used in Escherichia coli: eSHMT [Agrawal 2003]; serine hydroxymethyltransferase [Zuo 2007, Makart Stefa 2007, Florio 2009a, Florio 2009b, Siglioccolo 2010, Florio 2011, Angelaccio 2014a, Milano 2015]; SHMT [Zuo 2007, Florio 2009a, Florio 2009b, Siglioccolo 2010, Zhao 2011, Florio 2011, Angelaccio 2014a, Milano 2015]; GlyA [Makart Stefa 2007]; serine hydroxymethyl transferase [Zhao 2011]

References:
[Schirch 1985] Schirch, V.; Hopkins, S.; Villar, E.; Angelaccio, S. Serine hydroxymethyltransferase from Escherichia coli: purification and properties (1985), J. Bacteriol., 163, 1-7.
[Stover 1991] Stover, P.; Schirch, V. 5-Formyltetrahydrofolate polyglutamates are slow tight binding inhibitors of serine hydroxymethyltransferase (1991), J. Biol. Chem., 266, 1543-1550.
[Kruschwitz 1995] Kruschwitz, H.; Ren, S.; Di Salvo, M.; Schifch, V. Expression, purification, and characterization of human cytosolic serine hydroxymethyltransferase (1995), Protein Expr. Purif., 6, 411-416.
[Contestabile 2001] Contestabile, R.; Paiardini, A.; Pascarella, S.; Di Salvo, M.L.; D'Aguanno, S.; Bossa, F. L-Threonine aldolase, serine hydroxymethyltransferase and fungal alanine racemase. A subgroup of strictly related enzymes specialized for different functions (2001), Eur. J. Biochem., 268, 6508-6525.
[Appaji Rao 2000] Appaji Rao, N.; Talwar, R.; Savithri, H.S. Molecular organization, catalytic mechanism and function of serine hydroxymethyltransferase - a potential target for cancer chemotherapy (2000), Int. J. Biochem. Cell Biol., 32, 405-416.
[Liu 1998] Liu, J.Q.; Ito, S.; Dairi, T.; Itoh, N.; Kataoka, M.; Shimizu, S.; Yamada, H. Gene cloning, nucleotide sequencing, and purification and characterization of the low-specificity L-threonine aldolase from Pseudomonas sp. strain NCIMB 10558 (1998), Appl. Environ. Microbiol., 64, 549-554.
[Ogawa 2000] Ogawa, H.; Gomi, T.; Fujioka, M. Serine hydroxymethyltransferase and threonine aldolase: are they identical? (2000), Int. J. Biochem. Cell Biol., 32, 289-301.
[Fu 2003b] Fu, T.F.; Boja, E.S.; Safo, M.K.; Schirch, V. Role of proline residues in the folding of serine hydroxymethyltransferase (2003), J. Biol. Chem., 278, 31088-31094.
[Lewis 2005] Lewis, R.M.; Godfrey, K.M.; Jackson, A.A.; Cameron, I.T.; Hanson, M.A. Low serine hydroxymethyltransferase activity in the human placenta has important implications for fetal glycine supply (2005), J. Clin. Endocrinol. Metab., 90, 1594-1598.
[Agrawal 2003] Agrawal, S.; Kumar, A.; Srivastava, V.; Mishra, B.N. Cloning, expression, activity and folding studies of serine hydroxymethyltransferase: a target enzyme for cancer chemotherapy (2003), J. Mol. Microbiol. Biotechnol., 6, 67-75.
[Fu 2005] Fu, T.F.; Hunt, S.; Schirch, V.; Safo, M.K.; Chen, B.H. Properties of human and rabbit cytosolic serine hydroxymethyltransferase are changed by single nucleotide polymorphic mutations (2005), Arch. Biochem. Biophys., 442, 92-101.
[Zuo 2007] Zuo, Z.; Zheng, Z.; Liu, Z.; Yi, Q.; Zou, G. Cloning, DNA shuffling and expression of serine hydroxymethyltransferase gene from Escherichia coli strain AB90054 (2007), Enzyme Microb. Technol., 40, 569-577.
[Perry 2005] Perry, C.; Sastry, R.; Nasrallah, I.M.; Stover, P.J. Mimosine attenuates serine hydroxymethyltransferase transcription by chelating zinc: implications for inhibition of DNA replication (2005), J. Biol. Chem., 280, 396-400.
[Franca 2006] Franca, T.C.; Wilter, A.; Ramalho, T.C.; Pascutti, P.G.; Figueroa-Villar, J.D. Molecular dynamics of the interaction of Plasmodium falciparum and human serine hydroxymethyltransferase with 5-formyl-6-hydrofolic acid analogues: design of new potential antimalarials (2006), J. Braz. Chem. Soc., 17, 1383-1392.
[Makart Stefa 2007] Makart Stefa, M.S.; Heinemann Matthia, H.M.; Panke Sve, P.S. Characterization of the AlkS/P(alkB)-expression system as an efficient tool for the production of recombinant proteins in Escherichia coli fed-batch fermentations (2007), Biotechnol. Bioeng., 96, 326-336.
[Florio 2009a] Florio, R.; Chiaraluce, R.; Consalvi, V.; Paiardini, A.; Catacchio, B.; Bossa, F.; Contestabile, R. The role of evolutionarily conserved hydrophobic contacts in the quaternary structure stability of Escherichia coli serine hydroxymethyltransferase (2009), FEBS J., 276, 132-143.
[Florio 2009b] Florio, R.; Chiaraluce, R.; Consalvi, V.; Paiardini, A.; Catacchio, B.; Bossa, F.; Contestabile, R. Structural stability of the cofactor binding site in Escherichia coli serine hydroxymethyltransferase - the role of evolutionarily conserved hydrophobic contacts (2009), FEBS J., 276, 7319-7328.
[Choi 2008] Choi, M. Human serine hydroxymethyltransferase 2 (SHMT2) interacts with hnRNP D (2008), Genes Genomics, 30, 541-548.
[Siglioccolo 2010] Siglioccolo, A.; Bossa, F.; Pascarella, S. Structural adaptation of serine hydroxymethyltransferase to low temperatures (2010), Int. J. Biol. Macromol., 46, 37-46.
[Fox 2009a] Fox, J.T.; Stover, P.J. Mechanism of the internal ribosome entry site-mediated translation of serine hydroxymethyltransferase 1 (2009), J. Biol. Chem., 284, 31085-31096.
[Fox 2009b] Fox, J.T.; Shin, W.K.; Caudill, M.A.; Stover, P.J. A UV-responsive internal ribosome entry site enhances serine hydroxymethyltransferase 1 expression for DNA damage repair (2009), J. Biol. Chem., 284, 31097-31108.
[Zhao 2011] Zhao, G.H.; Li, H.; Liu, W.; Zhang, W.G.; Zhang, F.; Liu, Q.; Jiao, Q.C. Preparation of optically active beta-hydroxy-alpha-amino acid by immobilized Escherichia coli cells with serine hydroxymethyl transferase activity (2011), Amino Acids, 40, 215-220.
[Florio 2011] Florio, R.; di Salvo, M.L.; Vivoli, M.; Contestabile, R. Serine hydroxymethyltransferase: a model enzyme for mechanistic, structural, and evolutionary studies (2011), Biochim. Biophys. Acta, 1814, 1489-1496.
[Anderson 2012] Anderson, D.D.; Woeller, C.F.; Chiang, E.P.; Shane, B.; Stover, P.J. Serine hydroxymethyltransferase anchors de novo thymidylate synthesis pathway to nuclear lamina for DNA synthesis (2012), J. Biol. Chem., 287, 7051-7062.
[Pinthong 2014] Pinthong, C.; Maenpuen, S.; Amornwatcharapong, W.; Yuthavong, Y.; Leartsakulpanich, U.; Chaiyen, P. Distinct biochemical properties of human serine hydroxymethyltransferase compared with the Plasmodium enzyme: implications for selective inhibition (2014), FEBS J., 281, 2570-2583.
[Angelaccio 2014a] Angelaccio, S.; Di Salvo, M.; Parroni, A.; Di Bello, A.; Contestabile, R.; Pascarella, S. Structural stability of cold-adapted serine hydroxymethyltransferase, a tool for beta-hydroxy-alpha-amino acid biosynthesis (2014), J. Mol. Catal. B, 110, 171-177.
[di Salvo 2013] di Salvo, M.L.; Contestabile, R.; Paiardini, A.; Maras, B. Glycine consumption and mitochondrial serine hydroxymethyltransferase in cancer cells: the heme connection (2013), Med. Hypotheses, 80, 633-636.
[Kim 2015] Kim, D.; Fiske, B.P.; Birsoy, K.; Freinkman, E.; Kami, K.; Possemato, R.L.; Chudnovsky, Y.; Pacold, M.E.; Chen, W.W.; Cantor, J.R.; Shelton, L.M.; Gui, D.Y.; Kwon, M.; Ramkissoon, S.H.; Ligon, K.L.; Kang, S.W.; Snuderl, M.; Vander Heiden, M.G.; Sabatini, D.M. SHMT2 drives glioma cell survival in ischaemia but imposes a dependence on glycine clearance (2015), Nature, 520, 363-367.
[Yin 2015] Yin, K. Positive correlation between expression level of mitochondrial serine hydroxymethyltransferase and breast cancer grade (2015), OncoTargets Ther., 8, 1069-1074.
[Milano 2015] Milano, T.; Di Salvo, M.L.; Angelaccio, S.; Pascarella, S. Conserved water molecules in bacterial serine hydroxymethyltransferases (2015), Protein Eng. Des. Sel., 28, 415-426.
[Amornwatcharapong 2017] Amornwatcharapong, W.; Maenpuen, S.; Chitnumsub, P.; Leartsakulpanich, U.; Chaiyen, P. Human and Plasmodium serine hydroxymethyltransferases differ in rate-limiting steps and pH-dependent substrate inhibition behavior (2017), Arch. Biochem. Biophys., 630, 91-100 .
[Tramonti 2018] Tramonti, A.; Nardella, C.; di Salvo, M.L.; Barile, A.; Cutruzzola, F.; Contestabile, R. Human cytosolic and mitochondrial serine hydroxymethyltransferase isoforms in comparison full kinetic characterization and substrate inhibition properties (2018), Biochemistry, 57, 6984-6996 .
[Paiardini 2016] Paiardini, A.; Tramonti, A.; Schirch, D.; Guiducci, G.; di Salvo, M.L.; Fiascarelli, A.; Giorgi, A.; Maras, B.; Cutruzzola, F.; Contestabile, R. Differential 3-bromopyruvate inhibition of cytosolic and mitochondrial human serine hydroxymethyltransferase isoforms, key enzymes in cancer metabolic reprogramming (2016), Biochim. Biophys. Acta, 1864, 1506-1517 .
[Paiardini 2015] Paiardini, A.; Fiascarelli, A.; Rinaldo, S.; Daidone, F.; Giardina, G.; Koes, D.R.; Parroni, A.; Montini, G.; Marani, M.; Paone, A.; McDermott, L.A.; Contestabile, R.; Cutruzzola, F. Screening and in vitro testing of antifolate inhibitors of human cytosolic serine hydroxymethyltransferase (2015), ChemMedChem, 10, 490-497 .
[Giardina 2015] Giardina, G.; Brunotti, P.; Fiascarelli, A.; Cicalini, A.; Costa, M.G.; Buckle, A.M.; di Salvo, M.L.; Giorgi, A.; Marani, M.; Paone, A.; Rinaldo, S.; Paiardini, A.; Contestabile, R.; Cutruzzola, F. How pyridoxal 5'-phosphate differentially regulates human cytosolic and mitochondrial serine hydroxymethyltransferase oligomeric state (2015), FEBS J., 282, 1225-1241 .
[Giardina 2018] Giardina, G.; Paone, A.; Tramonti, A.; Lucchi, R.; Marani, M.; Magnifico, M.C.; Bouzidi, A.; Pontecorvi, V.; Guiducci, G.; Zamparelli, C.; Rinaldo, S.; Paiardini, A.; Contestabile, R.; Cutruzzola, F. The catalytic activity of serine hydroxymethyltransferase is essential for de novo nuclear dTMP synthesis in lung cancer cells (2018), FEBS J., 285, 3238-3253 .
[Scaletti 2019] Scaletti, E.; Jemth, A.S.; Helleday, T.; Stenmark, P. Structural basis of inhibition of the human serine hydroxymethyltransferase SHMT2 by antifolate drugs (2019), FEBS Lett., 593, 1863-1873 .